A KEGG BRITE hierarchy

Gene variants:
beta-Lactamase genes
  Class A [MT]
    K18698 blaTEM; beta-lactamase class A TEM [EC:3.5.2.6]
    K18699 blaSHV; beta-lactamase class A SHV [EC:3.5.2.6]
    K18796 blaLEN; beta-lactamase class A LEN [EC:3.5.2.6]
    K18767 blaCTX-M; beta-lactamase class A CTX-M [EC:3.5.2.6]
    K18797 blaPER; beta-lactamase class A PER [EC:3.5.2.6]
    K19097 blaVEB; beta-lactamase class A VEB [EC:3.5.2.6]
    K19317 blaBEL; beta-lactamase class A BEL [EC:3.5.2.6]
    K18768 blaKPC; beta-lactamase class A KPC [EC:3.5.2.6]
    K18970 blaGES; beta-lactamase class A GES [EC:3.5.2.6]
    K19316 blaIMI; beta-lactamase class A IMI [EC:3.5.2.6]
    K22346 blaSME; beta-lactamase class A SME [EC:3.5.2.6]
    K18795 blaCARB-1; beta-lactamase class A CARB-1, PSE family [EC:3.5.2.6]
    K19218 blaCARB-5; beta-lactamase class A CARB-5, RTG family [EC:3.5.2.6]
    K19217 blaCARB-17; beta-lactamase class A CARB-17 [EC:3.5.2.6]
  Class D [MT]
    K18790 blaOXA-1; beta-lactamase class D OXA-1 [EC:3.5.2.6]
    K18791 blaOXA-2; beta-lactamase class D OXA-2 [EC:3.5.2.6]
    K19098 blaOXA-9; beta-lactamase class D OXA-9 [EC:3.5.2.6]
    K18792 blaOXA-10; beta-lactamase class D OXA-10 [EC:3.5.2.6]
    K19213 blaOXA-12; beta-lactamase class D OXA-12 [EC:3.5.2.6]
    K21276 blaOXA-22; beta-lactamase class D OXA-22 [EC:3.5.2.6]
    K18793 blaOXA-23; beta-lactamase class D OXA-23 [EC:3.5.2.6]
    K18971 blaOXA-24; beta-lactamase class D OXA-24 [EC:3.5.2.6]
    K22352 blaOXA-29; beta-lactamase class D OXA-29 [EC:3.5.2.6]
    K19209 blaOXA-42; beta-lactamase class D OXA-42 [EC:3.5.2.6]
    K18976 blaOXA-48; beta-lactamase class D OXA-48 [EC:3.5.2.6]
    K18973 blaOXA-50; beta-lactamase class D OXA-50 [EC:3.5.2.6]
    K18794 blaOXA-51; beta-lactamase class D OXA-51 [EC:3.5.2.6]
    K18972 blaOXA-58; beta-lactamase class D OXA-58 [EC:3.5.2.6]
    K21277 blaOXA-60; beta-lactamase class D OXA-60 [EC:3.5.2.6]
    K19210 blaOXA-61; beta-lactamase class D OXA-61 [EC:3.5.2.6]
    K19211 blaOXA-62; beta-lactamase class D OXA-62 [EC:3.5.2.6]
    K19212 blaOXA-63; beta-lactamase class D OXA-63 [EC:3.5.2.6]
    K22335 blaOXA-114; beta-lactamase class D OXA-114 [EC:3.5.2.6]
    K19319 blaOXA-134; beta-lactamase class D OXA-134 [EC:3.5.2.6]
    K22331 blaOXA-184; beta-lactamase class D OXA-184 [EC:3.5.2.6]
    K22351 blaOXA-209; beta-lactamase class D OXA-209 [EC:3.5.2.6]
    K19320 blaOXA-211; beta-lactamase class D OXA-211 [EC:3.5.2.6]
    K19318 blaOXA-213; beta-lactamase class D OXA-213 [EC:3.5.2.6]
    K19321 blaOXA-214; beta-lactamase class D OXA-214 [EC:3.5.2.6]
    K19322 blaOXA-229; beta-lactamase class D OXA-229 [EC:3.5.2.6]
    K21266 blaOXA-286; beta-lactamase class D OXA-286 [EC:3.5.2.6]
    K22334 blaOXA-464; beta-lactamase class D OXA-464 [EC:3.5.2.6]
    K22333 blaOXA-493; beta-lactamase class D OXA-493 [EC:3.5.2.6]
    K22332 blaOXA-548; beta-lactamase class D OXA-548 [EC:3.5.2.6]
  Class C [MT]
    K19095 blaCMY-1; beta-lactamase class C CMY-1 [EC:3.5.2.6]
    K19096 blaCMY-2; beta-lactamase class C CMY-2 [EC:3.5.2.6]
    K19100 blaDHA; beta-lactamase class C DHA [EC:3.5.2.6]
    K19101 blaFOX; beta-lactamase class C FOX [EC:3.5.2.6]
    K19214 blaACC; beta-lactamase class C ACC [EC:3.5.2.6]
    K19215 blaACT_MIR; beta-lactamase class C ACT/MIR [EC:3.5.2.6]
    K20319 blaADC; beta-lactamase class C ADC [EC:3.5.2.6]
    K20320 blaPDC; beta-lactamase class C PDC [EC:3.5.2.6]
  Class B [MT]
    K18782 blaIMP; metallo-beta-lactamase class B IMP [EC:3.5.2.6]
    K18781 blaVIM; metallo-beta-lactamase class B VIM [EC:3.5.2.6]
    K18780 blaNDM; metallo-beta-lactamase class B NDM [EC:3.5.2.6]
    K19099 blaGIM; metallo-beta-lactamase class B GIM [EC:3.5.2.6]
    K19216 blaIND; metallo-beta-lactamase class B IND [EC:3.5.2.6]
Aminoglycoside resistance genes
  N-Acetyltransferases
    K17840 aac2-I; aminoglycoside 2'-N-acetyltransferase I [EC:2.3.1.59]
    K03395 aac3-I; aminoglycoside 3-N-acetyltransferase I [EC:2.3.1.60]
    K19275 aac3-II; aminoglycoside 3-N-acetyltransferase II [EC:2.3.1.81]
    K19276 aac3-IV; aminoglycoside 3-N-acetyltransferase IV [EC:2.3.1.81]
    K19277 aac3-VI; aminoglycoside 3-N-acetyltransferase VI [EC:2.3.1.81]
    K00662 aacC; aminoglycoside 3-N-acetyltransferase [EC:2.3.1.81]
    K18815 aac6-I; aminoglycoside 6'-N-acetyltransferase I [EC:2.3.1.82]
    K19278 aac6-Ib; aminoglycoside 6'-N-acetyltransferase Ib [EC:2.3.1.82]
    K18816 aac6-I, aacA7; aminoglycoside 6'-N-acetyltransferase I [EC:2.3.1.82]
    K19301 aac6-II; aminoglycoside 6'-N-acetyltransferase II [EC:2.3.1.82]
    K00663 aacA; aminoglycoside 6'-N-acetyltransferase [EC:2.3.1.82]
    K19883 aacA-aphD; bifunctional aminoglycoside 6'-N-acetyltransferase / aminoglycoside 2''-phosphotransferase [EC:2.3.1.82 2.7.1.190]
  Other acetyltransferases
    K19313 apmA; aminocyclitol acetyltransferase [EC:2.3.-.-]
    K19063 sat2; streptothricin acetyltransferase [EC:2.3.-.-]
    K19314 sat3; streptothricin acetyltransferase [EC:2.3.-.-]
    K19273 sat4; streptothricin acetyltransferase [EC:2.3.-.-]
  O-Nucleotidyltransferases
    K17881 aadB; aminoglycoside 2''-adenylyltransferase [EC:2.7.7.46]
    K00984 aadA; streptomycin 3"-adenylyltransferase [EC:2.7.7.47]
    K17882 aadD, knt; kanamycin nucleotidyltransferase [EC:2.7.7.-]
    K19544 ant4-II; aminoglycoside 4'-adenylyltransferase [EC:2.7.7.-]
    K05593 aadK; aminoglycoside 6-adenylyltransferase [EC:2.7.7.-]
  O-Phosphotransferases
    K19279 ant9; aminoglycoside 9-adenylyltransferase [EC:2.7.7.-]
    K17910 aphD; aminoglycoside 2''-phosphotransferase [EC:2.7.1.190]
    K19883 aacA-aphD; bifunctional aminoglycoside 6'-N-acetyltransferase / aminoglycoside 2''-phosphotransferase [EC:2.3.1.82 2.7.1.190]
    K19272 aph3-I; aminoglycoside 3'-phosphotransferase I [EC:2.7.1.95]
    K19300 aph3-II; aminoglycoside 3'-phosphotransferase II [EC:2.7.1.95]
    K19299 aph3-III; aminoglycoside 3'-phosphotransferase III [EC:2.7.1.95]
    K19274 aph3-VI; aminoglycoside 3'-phosphotransferase VI [EC:2.7.1.95]
    K19543 aph3-VII; aminoglycoside 3'-phosphotransferase [EC:2.7.1.95]
    K19315 aph3-XV; aminoglycoside 3'-phosphotransferase XV [EC:2.7.1.95]
    K00897 aphA; kanamycin kinase [EC:2.7.1.95]
    K10673 strA; streptomycin 3"-kinase [EC:2.7.1.87]
    K18817 hph; hygromycin-B 4-O-kinase [EC:2.7.1.163]
    K12570 aphD, strA; streptomycin 6-kinase [EC:2.7.1.72]
    K04343 strB; streptomycin 6-kinase [EC:2.7.1.72]
    K17880 hyg; hygromycin-B 7''-O-kinase [EC:2.7.1.119]
    K18844 aph, spcN; spectinomycin phosphotransferase
  16S rRNA methyltransferases
    K18845 rmt, armA; 16S rRNA (guanine(1405)-N(7))-methyltransferase [EC:2.1.1.179]
    K18846 npmA; 16S rRNA (adenine(1408)-N(1))-methyltransferase [EC:2.1.1.180]
Tetracycline resistance genes
  Transporters
    K08151 tetA; MFS transporter, DHA1 family, tetracycline resistance protein
    K08168 tetB; MFS transporter, DHA2 family, metal-tetracycline-proton antiporter
    K18214 tetP_A, tet40; MFS transporter, DHA3 family, tetracycline resistance protein
    K18215 tetV; MFS transporter, DHA3 family, tetracycline resistance protein
    K18218 tet35; tetracycline resistance efflux pump
    K18216 steA, tetA46; ATP-binding cassette, subfamily B, tetracycline resistant protein
    K18217 steB, tetB46; ATP-binding cassette, subfamily B, tetracycline resistant protein
    K19542 otrB, tcr; MFS transporter, DHA2 family, tetracycline/oxytetracycline resistance protein
    K18233 oleC5; oleandomycin transport system permease protein
  Others
    K18220 tetM, tetO; ribosomal protection tetracycline resistance protein
    K18221 tetX; tetracycline 11a-monooxygenase, tetracycline resistance protein [EC:1.14.13.231]
Macrolide resistance genes
  23S rRNA methyltransferases
    K00561 ermC, ermA; 23S rRNA (adenine-N6)-dimethyltransferase [EC:2.1.1.184]
    K14336 rlmA2; 23S rRNA (guanine748-N1)-methyltransferase [EC:2.1.1.188]
    K15632 cfr; 23S rRNA (adenine-C8)-methyltransferase [EC:2.1.1.224]
  Transporters
    K18230 tylC, oleB, carA, srmB; macrolide transport system ATP-binding/permease protein
    K18231 msr, vmlR; macrolide transport system ATP-binding/permease protein
    K19349 vga; pleuromutilin/lincosamide/streptogramin A transport system ATP-binding/permease protein
    K19350 lsa; lincosamide and streptogramin A transport system ATP-binding/permease protein
    K18232 oleC4; oleandomycin transport system ATP-binding protein
    K19541 lmrA; MFS transporter, DHA2 family, lincomycin resistance protein
    K08217 mef; MFS transporter, DHA3 family, macrolide efflux protein
    K18833 cmr; MFS transporter, DHA3 family, multidrug efflux protein
    K08160 mdfA, cmr; MFS transporter, DHA1 family, multidrug/chloramphenicol efflux transport protein
  Others
    K06880 ereA_B; erythromycin esterase [EC:3.1.1.-]
    K18235 vgb; virginiamycin B lyase [EC:4.2.99.-]
    K19545 lnuA_C_D_E, lin; lincosamide nucleotidyltransferase A/C/D/E
    K18236 lnuB_F, lin; lincosamide nucleotidyltransferase B/F
    K18234 vat; virginiamycin A acetyltransferase [EC:2.3.1.-]
    K21251 mgt, oleD; macrolide glycosyltransferase
    K06979 mph; macrolide phosphotransferase
Phenicol resistance genes
  Transporters
    K18552 cmlA, cmlB, floR; MFS transporter, DHA1 family, chloramphenicol/florfenicol resistance protein
    K18553 cmlR, cmx; MFS transporter, DHA1 family, chloramphenicol resistance protein
    K19646 fexA_B; MFS transporter, DHA2 family, florfenicol/chloramphenicol resistance protein
  Acetyltransferases
    K19271 catA; chloramphenicol O-acetyltransferase type A [EC:2.3.1.28]
    K00638 catB; chloramphenicol O-acetyltransferase type B [EC:2.3.1.28]
  Phosphotransferase
    K18554 cpt; chloramphenicol 3-O phosphotransferase [EC:2.7.1.-]
  23S rRNA methyltransferase
    K15632 cfr; 23S rRNA (adenine-C8)-methyltransferase [EC:2.1.1.224]
Sulfonamide resistance genes
  Dihydropteroate synthase
    K18974 sul1; dihydropteroate synthase type 1 [EC:2.5.1.15]
    K18824 sul2; dihydropteroate synthase type 2 [EC:2.5.1.15]
    K18825 sul3; dihydropteroate synthase type 3 [EC:2.5.1.15]
Trimethoprim resistance genes
  Dihydrofolate reductases
    K18589 dfrA1, dhfr; dihydrofolate reductase (trimethoprim resistance protein) [EC:1.5.1.3]
    K19643 dfrA10, dfr10; dihydrofolate reductase (trimethoprim resistance protein) [EC:1.5.1.3]
    K18590 dfrA12, dhfr; dihydrofolate reductase (trimethoprim resistance protein) [EC:1.5.1.3]
    K19644 dfrA19, dfrA18; dihydrofolate reductase (trimethoprim resistance protein) [EC:1.5.1.3]
    K18591 dfrD, dhfr; dihydrofolate reductase (trimethoprim resistance protein) [EC:1.5.1.3]
    K19645 dfrB, dfr2; dihydrofolate reductase (trimethoprim resistance protein) [EC:1.5.1.3]
Quinolone resistance genes
  Transporter
    K08167 smvA, qacA, lfrA; MFS transporter, DHA2 family, multidrug resistance protein
  Other
    K18555 qnr, mcbG; fluoroquinolone resistance protein
Rifamycin resistance genes
  ADP-ribosyl transferases
    K19062 arr; rifampin ADP-ribosylating transferase
    K21288 arr2; rifampin ADP-ribosylating transferase
  Oxygenases
    K21267 iri, rox; rifampicin monooxygenase [EC:1.14.13.211]
Fosfomycin resistance genes
  Transferases
    K21253 fosA; glutathione S-transferase fosA [EC:2.5.1.18]
    K21264 fosA2; glutathione S-transferase fosA2 [EC:2.5.1.18]
    K21265 fosA5; glutathione S-transferase fosA5 [EC:2.5.1.18]
  Others
    K21252 fosX; fosfomycin resistance protein FosX

Gene sets:
beta-Lactam resistance modules
  Methicillin resistance [MD:M00625]
    K02547 mecR1; methicillin resistance protein
    K02546 mecI; BlaI family transcriptional regulator, methicillin resistance regulatory protein
    K02545 mecA; penicillin-binding protein 2 prime [EC:3.4.16.4]
  beta-Lactam resistance, Bla system [MD:M00627]
    K02172 blaR1; bla regulator protein blaR1
    K02171 blaI; BlaI family transcriptional regulator, penicillinase repressor
    K18766 blaZ; beta-lactamase class A BlaZ [EC:3.5.2.6]
    K17836 penP; beta-lactamase class A [EC:3.5.2.6]
  Imipenem resistance, repression of porin OprD [MD:M00745]
    K18072 parS; two-component system, OmpR family, sensor kinase ParS [EC:2.7.13.3]
    K18073 parR; two-component system, OmpR family, response regulator ParR
    K07644 cusS, copS, silS; two-component system, OmpR family, heavy metal sensor histidine kinase CusS [EC:2.7.13.3]
    K07665 cusR, copR, silR; two-component system, OmpR family, copper resistance phosphate regulon response regulator CusR
    K18297 mexT; LysR family transcriptional regulator, mexEF-oprN operon transcriptional activator
    K18093 oprD; imipenem/basic amino acid-specific outer membrane pore [EC:3.4.21.-]
Vancomycin resistance modules
  Vancomycin resistance, D-Ala-D-Lac type [MD:M00651]
    K18345 vanSB, vanS, vanSD; two-component system, OmpR family, sensor histidine kinase VanS [EC:2.7.13.3]
    K18344 vanRB, vanR, vanRD; two-component system, OmpR family, response regulator VanR
    K07260 vanY; zinc D-Ala-D-Ala carboxypeptidase [EC:3.4.17.14]
    K18346 vanW; vancomycin resistance protein VanW
    K18351 vanSAc; two-component system, OmpR family, sensor histidine kinase VanS [EC:2.7.13.3]
    K18352 vanRAc; two-component system, OmpR family, response regulator VanR
    K18354 vanK; vancomycin resistance protein VanK
    K18353 vanJ; vancomycin resistance protein VanJ
    K18347 vanH; D-specific alpha-keto acid dehydrogenase [EC:1.1.1.-]
    K15739 vanB, vanA, vanD; D-alanine---(R)-lactate ligase [EC:6.1.2.1]
    K08641 vanX; zinc D-Ala-D-Ala dipeptidase [EC:3.4.13.22]
  Vancomycin resistance, D-Ala-D-Ser type [MD:M00652]
    K18350 vanSC, vanSE, vanSG; two-component system, OmpR family, sensor histidine kinase VanS [EC:2.7.13.3]
    K18349 vanRC, vanRE, vanRG; two-component system, OmpR family, response regulator VanR
    K18348 vanT; serine/alanine racemase [EC:5.1.1.18 5.1.1.1]
    K18856 vanC, vanE, vanG; D-alanine---D-serine ligase [EC:6.3.2.35]
    K18866 vanXY; zinc D-Ala-D-Ala dipeptidase/carboxypeptidase [EC:3.4.13.22 3.4.17.14]
    B Tetracycline resistance
  Tetracycline resistance, efflux pump Tet38 [MD:M00704]
    K18906 mgrA; MarR family transcriptional regulator, multiple gene regulator MgrA
    K08168 tetB; MFS transporter, DHA2 family, metal-tetracycline-proton antiporter
CAMP resistance modules
  Cationic antimicrobial peptide (CAMP) resistance, dltABCD operon [MD:M00725]
    K19077 graS; two-component system, OmpR family, sensor histidine kinase GraS [EC:2.7.13.3]
    K19078 graR; two-component system, OmpR family, response regulator protein GraR
    K03367 dltA; D-alanine--poly(phosphoribitol) ligase subunit 1 [EC:6.1.1.13]
    K03739 dltB; membrane protein involved in D-alanine export
    K14188 dltC; D-alanine--poly(phosphoribitol) ligase subunit 2 [EC:6.1.1.13]
    K03740 dltD; D-alanine transfer protein
  Cationic antimicrobial peptide (CAMP) resistance, lysyl-phosphatidylglycerol (L-PG) synthase MprF [MD:M00726]
    K19077 graS; two-component system, OmpR family, sensor histidine kinase GraS [EC:2.7.13.3]
    K19078 graR; two-component system, OmpR family, response regulator protein GraR
    K14205 mprF, fmtC; phosphatidylglycerol lysyltransferase [EC:2.3.2.3]
  Cationic antimicrobial peptide (CAMP) resistance, VraFG transporter [MD:M00730]
    K19077 graS; two-component system, OmpR family, sensor histidine kinase GraS [EC:2.7.13.3]
    K19078 graR; two-component system, OmpR family, response regulator protein GraR
    K19079 vraF; cationic antimicrobial peptide transport system ATP-binding protein
    K19080 vraG; cationic antimicrobial peptide transport system permease protein
  Cationic antimicrobial peptide (CAMP) resistance, protease PgtE [MD:M00744]
    K07637 phoQ; two-component system, OmpR family, sensor histidine kinase PhoQ [EC:2.7.13.3]
    K07660 phoP; two-component system, OmpR family, response regulator PhoP
    K08477 pgtE; outer membrane protease E [EC:3.4.21.-]
Multipdrug resistance modules
  Multidrug resistance, efflux pump MexAB-OprM [MD:M00718]
    K18131 mexR; MarR family transcriptional regulator, repressor of the mexAB-oprM multidrug resistance operon
    K03585 acrA, mexA, adeI, smeD, mtrC, cmeA; membrane fusion protein, multidrug efflux system
    K18138 acrB, mexB, adeJ, smeE, mtrD, cmeB; multidrug efflux pump
    K18139 oprM, emhC, ttgC, cusC, adeK, smeF, mtrE, cmeC, gesC; outer membrane protein, multidrug efflux system
  Multidrug resistance, efflux pump MexCD-OprJ [MD:M00639]
    K18294 nfxB; TetR/AcrR family transcriptional regulator, mexCD-oprJ operon repressor
    K18295 mexC; membrane fusion protein, multidrug efflux system
    K18296 mexD; multidrug efflux pump
  Multidrug resistance, efflux pump MexEF-OprN [MD:M00641]
    K18297 mexT; LysR family transcriptional regulator, mexEF-oprN operon transcriptional activator
    K18298 mexE; membrane fusion protein, multidrug efflux system
    K18299 mexF; multidrug efflux pump
    K18300 oprN; outer membrane protein, multidrug efflux system
  Multidrug resistance, efflux pump MexJK-OprM [MD:M00642]
    K18301 mexL; TetR/AcrR family transcriptional regulator, mexJK operon transcriptional repressor
    K18302 mexJ; membrane fusion protein, multidrug efflux system
    K18303 mexK; multidrug efflux pump
    K18139 oprM, emhC, ttgC, cusC, adeK, smeF, mtrE, cmeC, gesC; outer membrane protein, multidrug efflux system
  Multidrug resistance, efflux pump MexXY-OprM [MD:M00643]
    K18129 mexZ; TetR/AcrR family transcriptional regulator, mexXY operon repressor
    K18094 mexX, amrA; membrane fusion protein, multidrug efflux system
    K18095 mexY, amrB; multidrug efflux pump
    K18139 oprM, emhC, ttgC, cusC, adeK, smeF, mtrE, cmeC, gesC; outer membrane protein, multidrug efflux system
  Multidrug resistance, efflux pump MexPQ-OpmE [MD:M00769]
    K18304 lasR; LuxR family transcriptional regulator, quorum-sensing system regulator LasR
    K19591 cueR; MerR family transcriptional regulator, copper efflux regulator
    K19595 gesA, mexP; membrane fusion protein, gold/copper resistance efflux system
    K19594 gesB, mexQ; gold/copper resistance efflux pump
    K19593 opmE; outer membrane protein, multidrug efflux system
  Multidrug resistance, efflux pump AdeABC [PATH:map01501] [MD:M00649]
    K18143 adeS; two-component system, OmpR family, sensor histidine kinase AdeS [EC:2.7.13.3]
    K18144 adeR; two-component system, OmpR family, response regulator AdeR
    K18145 adeA; membrane fusion protein, multidrug efflux system
    K18146 adeB; multidrug efflux pump
    K18147 adeC; outer membrane protein, multidrug efflux system
  Multidrug resistance, efflux pump AcrEF-TolC [MD:M00696]
    K18140 envR, acrS; TetR/AcrR family transcriptional regulator, acrEF/envCD operon repressor
    K18141 acrE; membrane fusion protein, multidrug efflux system
    K18142 acrF; multidrug efflux pump
    K12340 tolC, bepC, cyaE, raxC, sapF, rsaF, hasF; outer membrane protein
  Multidrug resistance, efflux pump MdtEF-TolC [MD:M00697]
    K07690 evgA, bvgA; two-component system, NarL family, response regulator EvgA
    K18898 mdtE; membrane fusion protein, multidrug efflux system
    K18899 mdtF; multidrug efflux pump
    K12340 tolC, bepC, cyaE, raxC, sapF, rsaF, hasF; outer membrane protein
  Multidrug resistance, efflux pump BpeEF-OprC [MD:M00698]
    K18900 bpeT; LysR family transcriptional regulator, regulator for bpeEF and oprC
    K18901 bpeE; membrane fusion protein, multidrug efflux system
    K18902 bpeF; multidrug efflux pump
    K18903 oprC, opcM; outer membrane protein, multidrug efflux system
  Multidrug resistance, efflux pump AbcA [MD:M00700]
    K18906 mgrA; MarR family transcriptional regulator, multiple gene regulator MgrA
    K18907 norG; GntR family transcriptional regulator, regulator for abcA and norABC
    K18104 abcA, bmrA; ATP-binding cassette, subfamily B, bacterial AbcA/BmrA [EC:7.6.2.2]
  Multidrug resistance, efflux pump NorB [MD:M00702]
    K18906 mgrA; MarR family transcriptional regulator, multiple gene regulator MgrA
    K18907 norG; GntR family transcriptional regulator, regulator for abcA and norABC
    K08170 norB, norC; MFS transporter, DHA2 family, multidrug resistance protein
  Multidrug resistance, efflux pump QacA [MD:M00714]
    K18938 qacR; TetR/AcrR family transcriptional regulator, repressor for qacA
    K08167 smvA, qacA, lfrA; MFS transporter, DHA2 family, multidrug resistance protein
  Multidrug resistance, efflux pump MepA [MD:M00705]
    K18909 mepR; MarR family transcriptional regulator, repressor for mepA
    K18908 mepA; MATE family, multidrug efflux pump
  Multidrug resistance, repression of porin OmpF [MD:M00746]
    K13632 marA; AraC family transcriptional regulator, mar-sox-rob regulon activator
    K18513 micF; small regulatory RNA MicF
    K09476 ompF; outer membrane pore protein F

Name of this hierarchy: Antimicrobial Resistance Genes
KEGG BRITE hierarchy ko01504
